Exchange in Escherichia coli HS
Subsystem of iEcHS_1320, a genome-scale metabolic model of Escherichia coli HS. It holds 5 reactions and 6 genes.

1. O-acetyl-L-serine sulfhydrylase, EC 2.5.1.47
   O-Acetyl-L-serine + Thiosulfate → Acetate + S-Sulfo-L-cysteine  (cytosol)
   Genes: cysM

2. Glutathione peridoxase, EC 1.11.1.9
   2 Reduced glutathione + Hydrogen peroxide → Oxidized glutathione + 2 H2O  (cytosol)
   Genes: btuE

3. 2-hydroxyhepta-2,4-diene-1,7-dioate isomerase
   2-Hydroxyhepta-2-4-dienedioate ⇌ 2-Oxohept-3-ene-1,7-dioate  (cytosol)
   Genes: hpaG

4. Agmatine/putrescine antiporter (periplasm)
   Agmatine [periplasm] + Putrescine [cytosol] ⇌ Agmatine [cytosol] + Putrescine [periplasm]
   Genes: pheP

5. Diguanylate cyclase
   2 GTP → Cyclic diguanosine monophosphate + 2 Diphosphate  (cytosol)
   Genes: lsrD or lsrC